Compound: PQQH2
KEGG compound C01359
Also called: Reduced pyrroloquinoline-quinone

Properties
  Formula: C14H8N2O8
  Exact mass: 332.0281
  Mol weight: 332.22

Reactions
  PQQ + Acetaldehyde + H2O <=> PQQH2 + Acetate (R01019, EC 1.2.5.2)
  Quinate + PQQ <=> PQQH2 + 3-Dehydroquinate (R01873, EC 1.1.5.8)
  Shikimate + PQQ <=> 3-Dehydroshikimate + PQQH2 (R02415, EC 1.1.5.8)
  PQQH2 + Propynoate <=> 2-Propynal + PQQ + H2O (R03535, EC 1.2.5.2)
  3-Butyn-1-al + PQQ + H2O <=> 3-Butynoate + PQQH2 (R05120)
  3-Butyn-1-al + PQQH2 <=> 3-Butyn-1-ol + PQQ (R05121)

Cross-references
  CAS: 79127-57-4
  PubChem: 4562
  ChEBI: 18356
  J-GLOBAL: J264.250F
